Pathway: Antibiotic biosynthesis
Organism: Nocardia uniformis subsp. tsuyamanensis

Class: Antibiotic biosynthesis

Member: Isonocardicin synthase, gene nat, UniProt Q9RAH6, EC 2.5.1.38
  nocardicin G + S-adenosyl-L-methionine => isonocardicin C + S-methyl-5'-thioadenosine + H(+) [RHEA:49708] PMID:9804844
  nocardicin E + S-adenosyl-L-methionine = isonocardicin A + S-methyl-5'-thioadenosine + H(+) [RHEA:19845] PMID:9804844
  Function: Involved in the biosynthesis of the beta-lactam antibiotic nocardicin A (PubMed:9804844). In the presence of S-adenosyl-L-methionine (AdoMet), catalyzes the transfer of a 3-amino-3-carboxypropyl group from AdoMet to nocardicin G, forming isonocardicin C (PubMed:9804844). Can also catalyze the transformation of nocardicin E and F to isonocardicin A and B, respectively, but in vivo substrate is probably nocardicin G (PubMed:9804844).
  Evidence for the pathway: experimental (PMID:9804844)
Member: Nocardicin C-9' epimerase, gene nocJ, UniProt Q5J1R2, EC 5.1.1.14
  isonocardicin C = nocardicin C [RHEA:42132] PMID:15252031
  isonocardicin A = nocardicin A [RHEA:22792] PMID:15252031
  Cofactors: pyridoxal 5'-phosphate
  Function: Involved in the biosynthesis of the beta-lactam antibiotic nocardicin A (PubMed:15252031). Catalyzes the interconversion of the nocardicin homoseryl side chain in both nocardicin A with isonocardicin A, and nocardicin C with isonocardicin C (PubMed:15252031).
  Evidence for the pathway: experimental (PMID:15252031, PMID:15271351)
Member: Nocardicin C N-oxygenase, gene nocL, UniProt Q5J1R4, EC 1.14.15.43
  nocardicin C + 4 reduced [2Fe-2S]-[ferredoxin] + 2 O2 + 2 H(+) = nocardicin A + 4 oxidized [2Fe-2S]-[ferredoxin] + 3 H2O [RHEA:82031] PMID:12105888, PMID:15629944
  Cofactors: heme
  Function: Involved in the biosynthesis of the beta-lactam antibiotic nocardicin A (PubMed:12105888, PubMed:15629944). Catalyzes the conversion of nocardicin C to nocardicin A (PubMed:12105888). Cannot use nocardicin G (PubMed:12105888).
  Evidence for the pathway: experimental (PMID:15629944, PMID:15271351)
